MNXR185439: lombricine kinase

Reaction: ATP (MNXM3) + D-lombricine (MNXM5700) = ADP (MNXM40333)
Not balanced or not checked.
Compounds:
- ATP (MNXM3; chebi:30616), C10H12N5O13P3, charge -4, SMILES NC1=NC=NC2=C1N=CN2[C@@H]1O[C@H](COP(=O)([O-])OP(=O)([O-])OP(=O)([O-])[O-])[C@@H](O)[C@H]1O
- D-lombricine (MNXM5700; chebi:32969), C6H15N4O6P, charge 0, SMILES N=C(N)NCCOP(=O)(O)OC[C@@H](N)C(=O)O
- ADP (MNXM40333; chebi:456216), C10H12N5O10P2, charge -3, SMILES NC1=NC=NC2=C1N=CN2[C@@H]1O[C@H](COP(=O)([O-])OP(=O)([O-])[O-])[C@@H](O)[C@H]1O
EC numbers: 2.7.3.5 (lombricine kinase)

The same reaction in each source database:
- ModelSEED rxn43927: ATP + D-Lombricine = ADP + H+
